Relations of Homo sapiens 15-oxoprostaglandin F2alpha in Comparative Toxicogenomics Database, through Pathway Commons

15-oxoprostaglandin F2alpha is used to produce 13,14-dihydro-15-keto-PGF2alpha [PMID 17449869, 19000823].